A glycan

## Properties
- Composition: (Gal)1 (GalA)1 (GalA4Ac)1 (GlcNAc)1 (L-Lys)1 (*)2

The glycan described above: Proteus mirabilis O26 O-antigen
KEGG glycan G12761
Also called: (Gal)1 (GalA)1 (GalA4Ac)1 (GlcNAc)1 (L-Lys)1 (*)2

## Cross-references
- GlyTouCan: G86868GK

## References
- Shashkov AS et al. Structures of new acidic O-specific polysaccharides of the bacterium Proteus mirabilis serogroups O26 and O30. FEBS Lett 386:247-51 (1996) PMID:8647292
